Straboviridae capsid assembly scaffolding protein
KEGG ortholog K26762
Symbol: gp22

[Pathways]
- Virion - Bacteriophages T4 and T7 (map03259)

[Functional classification]
- KEGG Orthology (KO) > Brite Hierarchies > Viral protein families > Viral proteins
- Viral proteins > dsDNA viruses (phages) > Escherichia phage

[References]
- Marusich EI and Mesyanzhinov VV. Nucleotide and deduced amino acid sequences of bacteriophage T4 gene 22. Nucleic Acids Res 17:8865 (1989) PMID:2587226
- Eiserling FA et al. Intracellular morphogenesis of bacteriophage T4. II. Head morphogenesis. Virology 137:95-101 (1984) PMID:6382791
